Pathway figure: Ferroptosis: A Trigger of Proinflammatory State Progression to Immunogenicity in Necroinflammatory Disease
Paper: Ferroptosis: A Trigger of Proinflammatory State Progression to Immunogenicity in Necroinflammatory Disease. Jing-yan Li, et al. Front Immunol. 2021;12:701163. PMC8418153, F5

Caption: GPX4 regulates necroinflammation by inhibiting TNF-α-mediated NF-κB signaling. TNF-α regulates cell survival and death by activating the key transcription factor of NF-κB. NF-κB signal activation, as a downstream promoter element of TNF-α, is negatively suppressed in intracellular survival signaling. Inversely, TNF-α-mediated NF-κB signaling can be markedly activated when ROS is produced in mitochondria. GPX4 can attenuate the necroinflammatory response and suppress the inflammatory cytokines by down-regulating TNF-α-mediated NF-κB signaling pathway. ROS, reactive oxygen species; GPX4, glutathione peroxidase 4; GSH, glutathione; GSSG, glutathione disulfide; FAD/FADH, flavin adenine dinucletide; NADP/NADPH, nicotinamide adenine dinucleotide phosphate; NF-KB, nuclear factor κB; IκBα, inhibitor of NF-κB α; TNF-α, tumor necrosis factor-α; LT, leukotriene; COX, cyclooxygenase; NOS, nitric oxide synthase.
